Kinetic measurements of one enzymatic reaction
Saccharomyces cerevisiae: (R,R)-butanediol dehydrogenase (EC 1.1.1.4).
  forward direction; recombinant; pH 8, 25 °C; kcat/Km((R,R)-Butane-2,3-diol) 9.333e+04 ± 3.333e+04 M^-1 s^-1, kcat 1300 ± 21.67 s^-1, Km((R,R)-Butane-2,3-diol) 0.014 ± 0.005 M, concentration(NAD+) 0.005 M
  forward direction; recombinant; pH 8, 25 °C; Km(NAD+) 0.00055 ± 3e-05 M, concentration((R,R)-Butane-2,3-diol) 0.12 M

Reaction: NAD+ + (R,R)-Butane-2,3-diol <-> NADH + H+ + (R)-Acetoin (SABIO-RK)
Pathways: Biosynthesis of secondary metabolites; Butanoate metabolism
KEGG Reaction: R02946
MetaNetX Reaction: MNXR96327
Rhea Reaction: 24342
MetaCyc Reaction: RR-BUTANEDIOL-DEHYDROGENASE-RXN